EC 2.1.1.261: 4-dimethylallyltryptophan N-methyltransferase (BRENDA)
Synonyms: easF, fgaMT
MetaCyc pathways: chanoclavine I aldehyde biosynthesis

Rigbers, O.; Li, S.M. Ergot alkaloid biosynthesis in Aspergillus fumigatus. Overproduction and biochemical characterization of a 4-dimethylallyltryptophan N-methyltransferase (2008), J. Biol. Chem., 283, 26859-26868.
Organisms: Aspergillus fumigatus, Aspergillus fumigatus B5233
Protein: fgaMT (B6D5I7) (gene fgaMT, ATCC 13073) [Aspergillus fumigatus, Aspergillus fumigatus B5233]
Natural substrates and products: S-adenosyl-L-methionine + 4-dimethylallyl-L-tryptophan -> S-adenosyl-L-homocysteine + 4-dimethylallyl-L-abrine [Aspergillus fumigatus, Aspergillus fumigatus B5233]
Substrates and products: the enzyme shows a relatively high specificity toward the prenyl moiety at position C-4 of the indole ring, 4-dimethylallyltryptophan derivatives with modification at the indole ring are also accepted by FgaMT as substrates [Aspergillus fumigatus, Aspergillus fumigatus B5233]; S-adenosyl-L-methionine + 4-dimethylallyl-L-tryptophan -> S-adenosyl-L-homocysteine + 4-dimethylallyl-L-abrine (the enzyme shows a relatively high specificity toward the prenyl moiety at position C-4 of the indole ring; product: product identificaation by NMR and mass spectrometry analysis) [Aspergillus fumigatus, Aspergillus fumigatus B5233]
Cofactors: S-adenosyl-L-methionine [Aspergillus fumigatus]
Metals and ions: the enzyme does not require metal ions Mg2+,Mn2+, Ca2+, K+, and Na+ for its enzymatic reaction [Aspergillus fumigatus]
Inhibitors (-): EDTA (13% inhibition at 5 mM) [Aspergillus fumigatus]
KM: 0.12 mM for 4-dimethylallyl-L-tryptophan (pH 7.5, 37°C, recombinant enzyme) [Aspergillus fumigatus]; 2.4 mM for S-adenosyl-L-methionine (pH 7.5, 37°C, recombinant enzyme) [Aspergillus fumigatus]
kcat: 2 s-1 for S-adenosyl-L-methionine (pH 7.5, 37°C, recombinant enzyme) [Aspergillus fumigatus]; 2 s-1 for 4-dimethylallyl-L-tryptophan (pH 7.5, 37°C, recombinant enzyme) [Aspergillus fumigatus]
Function: metabolism (FgaMT represents the second pathway-specific enzyme in the biosynthesis of ergot alkaloids) [Aspergillus fumigatus]
Subunits: homodimer (2 * 40000, recombinant His6-tagged enzyme, SDS-PAGE, x * 39200, about, His6-tagged enzyme, sequence calculation, x * 38100, about, non-tagged enzyme, sequence calculation) [Aspergillus fumigatus]
Molecular weight: 38100 Da (2 * 40000, recombinant His6-tagged enzyme, SDS-PAGE, x * 39200, about, His6-tagged enzyme, sequence calculation, x * 38100, about, non-tagged enzyme, sequence calculation) [Aspergillus fumigatus]; 39200 Da (2 * 40000, recombinant His6-tagged enzyme, SDS-PAGE, x * 39200, about, His6-tagged enzyme, sequence calculation, x * 38100, about, non-tagged enzyme, sequence calculation) [Aspergillus fumigatus]; 40000 Da (2 * 40000, recombinant His6-tagged enzyme, SDS-PAGE, x * 39200, about, His6-tagged enzyme, sequence calculation, x * 38100, about, non-tagged enzyme, sequence calculation) [Aspergillus fumigatus]; 75000 Da (recombinant His6-tagged enzyme, gel filtration) [Aspergillus fumigatus]
pH optimum: 7.5 (assay at) [Aspergillus fumigatus]
Temperature optimum: 37 °C (assay at) [Aspergillus fumigatus]
Cloning: gene fgaMT, DNA and amino acid sequence determination and analysis, overexpression of the soluble His6-tagged enzyme in Escherichia coli strain XL-1 blue MRF- [Aspergillus fumigatus]
Purification: recombinant soluble His6-tagged enzyme in Escherichia coli strain XL-1 blue MRF- by nickel affinity chromatography and gel filtration to apparent homogeneity [Aspergillus fumigatus]
Names used: fgaMT [Aspergillus fumigatus]

Ryan, K.L.; Akhmedov, N.G.; Panaccione, D.G. Identification and structural elucidation of ergotryptamine, a new ergot alkaloid produced by genetically modified Aspergillus nidulans and natural isolates of Epichloe species (2015), J. Agric. Food Chem., 63, 61-67.
Organisms: Aspergillus fumigatus
Natural substrates and products: S-adenosyl-L-methionine + 4-dimethylallyl-L-tryptophan -> S-adenosyl-L-homocysteine + 4-dimethylallyl-L-abrine
Cofactors: S-adenosyl-L-methionine
Variants: an engineered strain named Aspergillus nidulans WFC, expressing ergot alkaloid synthesis genes dmaW, easF, and easC, produces the established intermediate N-methyl-4-dimethylallyltryptophan, as well as an ergot alkaloid, that is characterized as ergotryptamine, it differs from N-methyl-4-dimethylallyltryptophan by the loss of the carboxyl group, addition of a hydroxyl group, and shift in position of a carbon-carbon double bond, by mass spectrometry, labeling, and NMR. Feeding studies with Aspergillus mutants do not show ergotryptamine turnover, suggesting it is a pathway byproduct as opposed to an authentic intermediate
Cloning: recombinant heterologous enzyme expression in Aspergillus nidulans
Application: analysis (ergot alkaloid pathway reconstruction in Aspergillus nidulans is an approach used to better understand the biosynthesis of these mycotoxins)

Ryan, K.L.; Moore, C.T.; Panaccione, D.G. Partial reconstruction of the ergot alkaloid pathway by heterologous gene expression in Aspergillus nidulans (2013), Toxins, 5, 445-455.
Organisms: Aspergillus fumigatus
Protein: easF (Q4WZ60) (gene easF)
Natural substrates and products: S-adenosyl-L-methionine + 4-dimethylallyl-L-tryptophan -> S-adenosyl-L-homocysteine + 4-dimethylallyl-L-abrine
Substrates and products: S-adenosyl-L-methionine + 4-dimethylallyl-L-tryptophan -> S-adenosyl-L-homocysteine + 4-dimethylallyl-L-abrine (easF encodes a methyltransferase that N-methylates DMAT to form the second intermediate, N-Me-DMAT)
Cofactors: S-adenosyl-L-methionine
Function: metabolism (the enzyme catalyzes the second step in the biosynthesis of ergot alkaloids, five steps of ergot alkaloid synthesis leading to the formation of chanoclavine-I, overview)
Cloning: gene easF, a fragment of genomic DNA containing dmaW, easF, easE, and easC is amplified from the human-pathogenic, ergot alkaloid-producing fungus Aspergillus fumigatus and transformed into Aspergillus nidulans strain FGSC A767, a model fungus that does not contain any of the ergot alkaloid synthesis genes. Transformed Aspergillus nidulans strains produces chanoclavine-I and an earlier pathway intermediate